Pathway figure: Model summarising metabolic changes in sentitive versus resistant melanoma cells upon BRAF inhibition
Paper: ROS production induced by BRAF inhibitor treatment rewires metabolic processes affecting cell growth of melanoma cells. Giulia Cesi, et al. Mol Cancer. 2017;16:102. PMC5465587, Fig. 9

Caption: Model summarising metabolic changes in sentitive versus resistant melanoma cells upon BRAF inhibition. a BRAFV600E, in addition to its well known effects on the cell cycle and anti-apoptosis, leads to upregulation of glucose uptake and LDH-A, promoting aerobic glycolysis and cell growth. Moreover, activation of BRAF, leads to the induction of genes involved in antioxidant defense. b Upon treatment with BRAF inibitors, or other MEK/ERK pathway inhibitors, glycolysis is inhibited. Changes in metabolic fluxes through the TCA cycle together with the inhibition of the transcription of antioxidant genes, induce ROS. The increasing levels of ROS activate PDKs, which in turn inactivate PDH, thus reducing pyruvate use in the TCA cycle, which in a negative regulatory loop, inhibit further ROS production. c In BRAF inhibitor resistance, the MAPK pathway is reactivated by compensatory mechanisms and as a consequence glycolysis and antioxidant-defence genes are reactivated. Glycolysis produces ATP, nucleotides (via the pentose phosphate pathway (PPP)), NADPH (for antioxidant defense via PPP) and amino acids. The cells become addicted to an oxidative metabolism with glutamine (Gln) feeding anaplerotically into the TCA cycle to produce NADH, amino acids, ATP (via Oxphos), fatty acids (via AcetylCoA) and ROS. These ROS can be kept in check by NADPH, which is produced by the PPP and by antioxidant gene transcription downstream of the RAS/RAF/MEK/ERK pathway. At need, PDKs are activated by ROS and PDH is inhibited. This prevents pyruvate from entering the TCA and ROS to reach toxic levels. d In BRAF inhibitor resistance of melanoma, pharmacological inhibition of PDKs releases the brake on pyruvate entry into the TCA and causes unchecked pyruvate use, associated with an increase in ROS production. This increase in ROS tilts the balance towards cell death. Thus potent nonomolar PDK inhibitors could efficiently reduce the viability of BRAFi-resistant cells or might prevent or delay BRAFi resistance
